methionine salvage I

Organism: Mus musculus
Source: MouseCyc (gene list; steps from MetaCyc)

Identifier: PWY-4361
Synonyms: S-methyl-5-thio-α-D-ribose 1-phosphate degradation I; universal methionine salvage pathway; MTA cycle; Yang cycle
Pathway class: S-methyl-5-thio-α-D-ribose 1-phosphate Degradation
Part of: L-methionine salvage cycle II (plants); L-methionine salvage cycle III
Linked pathways: S-methyl-5-thio-α-D-ribose 1-phosphate -> S-methyl-5'-thioadenosine degradation II; L-methionine -> S-adenosyl-L-methionine biosynthesis
Expected taxonomic range: Metazoa; Archaea; Bacteria; Embryophyta
Key reactions: 1,2-dihydroxy-5-(methylthio)pent-1-en-3-one:oxygen oxidoreductase (formate-forming)
References: PMID 19946895, 7007366, 7068632, 11443076, 8694776, 11371200, 9880484, 24837359, 2153115, 17352497, 3906034, 8227039, 2854458, 8585735, 1929327, 7852397

Summary (from the reference record of this pathway):
General Background

The biosynthesis of several important metabolites involves the consumption of L-methionine through the utilization of S-adenosyl-L-methionine (SAM), in a reaction that releases S-methyl-5'-thioadenosine (MTA). These metabilites include polyamines (see spermine biosynthesis, spermidine biosynthesis I and aminopropylcadaverine biosynthesis), ethylene (see ethylene biosynthesis I (plants)), and bacterial auto-inducers (see autoinducer AI-1 biosynthesis).

MTA is a strong inhibitor of polyamine biosynthesis and transmethylation reactions, and its concentration is tightly regulated through the methionine salvage cycle, where MTA is recycled through a series of reactions back to L-methionine.

The methionine salvage pathway is present with some variations in all types of organisms [PMID 19946895]. It has been partially characterized from a number of organisms, including bacteria [PMID 8227039, 7852397, 8694776, 9880484, 11371200], plants [Baur72, Murr75, Kushad83, Miyazaki87a], yeast [PMID 3906034], protozoal parasites [PMID 8585735, 11443076] and rat [PMID 7007366, 7068632, 7852397]. The pathway was best studied in the Gram-negative bacterium Klebsiella pneumoniae.

While most of the pathway is conserved among all organisms, several variants exist that differ in the initial steps of the pathway, between S-methyl-5'-thioadenosine (MTA) and 5-methylthioribulose 1-phosphate (MTRP). These variants, describing bacteria and plants, higher eukaryotes, and protozoa, are described by several pathways under S-methyl-5'-thioadenosine Degradation. This metabolic differences in the early steps of the methionine salvage pathway are being exploited for developing new drugs targeted against pathogenic microorganisms that utilize the MTA nucleosidase-MTR kinase pathway [PMID 2854458, 2153115, 1929327].

About This Pathway

This pathway describes the conserved part of the methionine salvage cycle, starting with S-methyl-5-thio-α-D-ribose 1-phosphate. In 6 steps, comprising an isomerase, a dehydratase, an enolase, a phosphatase, an oxygenase, and a transaminase, S-methyl-5-thio-α-D-ribose 1-phosphate is converted to L-methionine [PMID 19946895]. The last enzyme, a glutamine-dependent transaminase, produces the byproduct 2-oxoglutaramate, which is believed to be toxic. Thus an additional enzyme, an ω-amidase that converts the latter to 2-oxoglutarate, is also considered a part of the pathway [PMID 24837359].

A few notes of interest about the enzymes of this pathway

At least in some strains, such as Bacillus subtilis, EC 5.3.2.5, 2,3-diketo-5-methylthiopentyl-1-phosphate enolase, is a member of the RubisCO protein family [PMID 17352497].

The reaction catalyzed by EC 1.13.11.54, acireductone dioxygenase [iron(II)-requiring], can occur non-enzymatically in the presence of air [PMID 7852397]. It is yet unknown whether the non-enzymatic reaction occurs in vivo [PMID 7852397].

If the enzyme that usually catalyzes EC 1.13.11.54, acireductone dioxygenase [iron(II)-requiring] binds a Ni2+ instead of Fe2+, it catalyzes a different reaction ( EC 1.13.11.53, acireductone dioxygenase (Ni2+-requiring)), forming a shunt of the methionine salvage pathway (see 3-methylthiopropanoate biosynthesis) [PMID 11371200, 9880484, 7852397]. The purpose of this off-pathway reaction is yet unknown; it may, however, provide a mechanism for regulating L-methionine levels in vivo [PMID 11371200].

In some organisms the reactions catalyzed by EC 5.3.2.5, 2,3-diketo-5-methylthiopentyl-1-phosphate enolase and EC 3.1.3.87, 2-hydroxy-3-keto-5-methylthiopentenyl-1-phosphate phosphatase are catalyzed by a single enzyme, EC 3.1.3.77, acireductone synthase (MtnC).

Steps:
1. S-methyl-5-thio-α-D-ribose 1-phosphate => 5-(methylsulfanyl)-ribulose 1-phosphate (EC 5.3.1.23; 5.3.1.23-RXN)
2. 5-(methylsulfanyl)-ribulose 1-phosphate => 5-(methylsulfanyl)-2,3-dioxopentyl 1-phosphate + H2O (EC 4.2.1.109; R145-RXN)
3. 5-(methylsulfanyl)-2,3-dioxopentyl 1-phosphate => H+ + 2-hydroxy-5-(methylsulfanyl)-3-oxopent-1-enyl 1-phosphate (EC 5.3.2.5; R82-RXN)
4. 2-hydroxy-5-(methylsulfanyl)-3-oxopent-1-enyl 1-phosphate + H2O => 1,2-dihydroxy-5-(methylsulfanyl)pent-1-en-3-one + phosphate (EC 3.1.3.87; R83-RXN)
5. 1,2-dihydroxy-5-(methylsulfanyl)pent-1-en-3-one + dioxygen => H+ + 4-(methylsulfanyl)-2-oxobutanoate + formate (EC 1.13.11.54; R147-RXN)
6. 2-oxoglutaramate + L-methionine <=> L-glutamine + 4-(methylsulfanyl)-2-oxobutanoate (EC 2.6.1; RXN-15650)
7. 2-oxoglutaramate + H2O => 2-oxoglutarate + ammonium (EC 3.5.1.3, 3.5.1.111; RXN-13072)

Genes (3): Mri1, Adi1, Tat
